5,6,7,8-Tetrahydro-2-naphthoic acid (cpd09814) in ModelSEED biochemistry

formula C11H11O2, charge -1, mass 175.0; SMILES O=C([O-])c1ccc2c(c1)CCCC2; InChIKey RSWXAGBBPCRION-UHFFFAOYSA-M

KEGG C14111

Formed in:
- Decahydro-2-naphthoic acid => 6 H+ + 5,6,7,8-Tetrahydro-2-naphthoic acid (rxn04708)
- Tetralin => 5,6,7,8-Tetrahydro-2-naphthoic acid (rxn07175)
Consumed in:
- 5,6,7,8-Tetrahydro-2-naphthoic acid => 4 H+ + 2-Naphthoic acid (rxn04707)
- 5,6,7,8-Tetrahydro-2-naphthoic acid => cis-2-Carboxycyclohexyl-acetic acid (rxn04709)
- H+ + 5,6,7,8-Tetrahydro-2-naphthoic acid => CO2 + Tetralin (rxn04710)